# COQ6
Organism: Homo sapiens

Complexes listed under this subunit:
- CoQ biosynthetic complex: COQ9, COQ5, COQ7, COQ3, COQ6, COQ4 [ComplexPortal; PMID 14755292]